Ortholog: 2,5-furandicarboxylate decarboxylase 2
KEGG ortholog K16875
Symbol: hmfG

[Reactions catalysed]
* 2,5-Furandicarboxylate <=> 2-Furoate + CO2 (R10213)

[Pathways]
* Furfural degradation (map00365)
* Microbial metabolism in diverse environments (map01120)

[References]
* Koopman F et al. Identification and characterization of the furfural and 5-(hydroxymethyl)furfural degradation pathways of Cupriavidus basilensis HMF14. Proc Natl Acad Sci U S A 107:4919-24 (2010) PMID:20194784
